N-butyrylhomoserine lactone
Homo sapiens, Comparative Toxicogenomics Database, MeSH C092312

N-butyrylhomoserine lactone results in decreased expression of mRNA:
- P2RY2, P2RY4 (PMID 10496880)
